SCNN1G
Organism: Homo sapiens

Complexes listed under this subunit:
- SCNN1B x2, SCNN1G [PDB; PDB:9btu, PDB:9btg]